Automatic matches of the figure's words to Homo sapiens gene names (unchecked): PRNP, ADAM10, CLDN3, TJP1, NPM1, SOD2, ADNP, CASP4, ELF3, QKI, PEMT, PHGDH, HMOX1, STAT2, MPO, LCN2, CD55, FADD, SDC4, CASP8AP2, LIPE, BCL2, EP300, APP, NINJ1, TPP2, FABP4, NTN1, MYC, MT-CYB, KLF10, UBQLN2

Caption: Network related to cell cycle and cell death in islets cultured at 23 mM glucose concentration. For the explanation of the symbols and letters, see the legend to Figure . A total of 33 differentially expressed focus genes were brought into this network with a highly significant score of 60. The three nodes Tnf, Myc and Lipe were identified by the pathway analysis as part of the network, and their differential gene expression was determined subsequently by qRT-PCR.
Paper: Apoptosis rate and transcriptional response of pancreatic islets exposed to the PPAR gamma agonist Pioglitazone. Rodrigo N Lamounier, et al. Diabetol Metab Syndr. 2013;5:1-1. PMC3598339, Figure 4
Pathway figure: Network related to cell cycle and cell death in islets cultured at 23 mM glucose concentration
